Organism: Mus musculus
Source: miRTarBase
Content: experimentally tested microRNA to target interactions; genes are those of the organism named

Weak evidence from HITS-CLIP聽, PMID 24038734 (1):
- Zswim1 (zinc finger SWIM-type containing 1)

microRNA: hsa-miR-6745
